L-asparagine biosynthesis II (ASPARAGINESYN-PWY)

Organism: Pseudomonas aeruginosa PAO1
Source: PAMDB

Proteins
probable asparagine synthetase (PA2084)

Metabolites
Hydrogen ion; ATP; AMP; Ammonium; diphosphate; L-aspartate; L-Asparagine